6-cyano-4-(N-ethylsulfonyl-N-methylamino)-3-hydroxy-2,2-dimethylchromane
Cavia porcellus, Comparative Toxicogenomics Database, MeSH C103474

Effects on cell and tissue processes:
- 6-cyano-4-(N-ethylsulfonyl-N-methylamino)-3-hydroxy-2,2-dimethylchromane affects regulation of the force of heart contraction by chemical signal, in Cardiovascular System (PMID 24189130)
